# MYF5
Type: protein
Organism: Homo sapiens
Identifier: P13349
Protein name: Myogenic factor 5

Curated causal relations that act on it:
1. SHH (Sonic hedgehog protein) up-regulates MYF5 (indirect).
  Evidence (PMID 18662193; Homo sapiens, satellite cell): Shh reactivation plays a regulatory role on myogenesis, as its inhibition impairs the activation of the myogenic regulatory factors myf-5 and myod, decreases the up-regulation of insulin-like growth factor (igf)-1 and reduces the number of myogenic satellite cells at injured site.
2. WNT1 (Proto-oncogene Wnt-1) up-regulates the activity of MYF5 (indirect).
  Evidence (PMID 9753670; Mus musculus, muscle, skeletal muscle): Differential activation of Myf5 and MyoD by different Wnts in explants of mouse paraxial mesoderm and the later activation of myogenesis in the absence of Myf5
  Evidence (PMID 22944199; Mus musculus, muscle, skeletal muscle): In explant cultures of mouse paraxial mesoderm, Wnt1 induced expression of the MRF Myf5, whereas Wnt7a or Wnt6 preferentially activated the MRF MyoD
3. WNT4 (Protein Wnt-4) up-regulates MYF5 (indirect).
  Evidence (PMID 9753670; Homo sapiens, muscle, skeletal muscle): Wnt4, wnt5a and wnt6 exert an intermediate effect activating both myf5 and myod equivalently in paraxial mesoderm.
4. WNT5A (Protein Wnt-5a) up-regulates the activity of MYF5 (indirect).
  Evidence (PMID 9753670; Mus musculus, muscle, skeletal muscle): Wnt4, wnt5a and wnt6 exert an intermediate effect activating both myf5 and myod equivalently in paraxial mesoderm.
5. WNT6 (Protein Wnt-6) up-regulates MYF5 (indirect).
  Evidence (PMID 9753670; Homo sapiens): Wnt4, wnt5a and wnt6 exert an intermediate effect activating both myf5 and myod equivalently in paraxial mesoderm.
6. CSNK2A1 (Casein kinase II subunit alpha) up-regulates the activity of MYF5 by phosphorylation at Ser133 (NAIRYIEsLQELLRE), Ser49 (HKAELQGsDEDEHVR).
  Evidence (PMID 9461343; in vitro): Here, we report that Myf-5 protein constitutes a substrate for phosphorylation in vitro by protein kinase CK2. We identified two potential phosphorylation sites at serine49 and serine133, both of which seem to be necessary for Myf-5 activity.
7. CSNK2A2 (Casein kinase II subunit alpha') up-regulates the activity of MYF5 by phosphorylation at Ser133 (NAIRYIEsLQELLRE), Ser49 (HKAELQGsDEDEHVR).
  Evidence (PMID 9461343; in vitro): Here, we report that Myf-5 protein constitutes a substrate for phosphorylation in vitro by protein kinase CK2. We identified two potential phosphorylation sites at serine49 and serine133, both of which seem to be necessary for Myf-5 activity.
8. CREB1 (Cyclic AMP-responsive element-binding protein 1) increases the expression of MYF5 by transcriptional regulation (indirect).
  Evidence (PMID 21902831; Homo sapiens, skeletal muscle): Chen et al. showed that phosphorylated creb is present at high levels in cells of the dermomyotome that express pax3, myod and myf5 and that this phosphorylation is critical for the induction of these genes.
9. LEF1 (Lymphoid enhancer-binding factor 1) increases the expression of MYF5 by transcriptional regulation (indirect).
  Evidence (PMID 16936075; Homo sapiens, muscle; The other members of the Lef1 HMGB1 protein super-family, Tcf1 and Tcf3, were also expressed in the PSM and the newly formed somites, although at a lower level than was Lef1.): Furthermore, we show that direct activation is mediated by binding of the tcf-lef/ - catenin complex to the myf5 epaxial enhancer and to a newly identified element upstream of this enhancer.
10. PAX3 (Paired box protein Pax-3) increases the expression of MYF5 by transcriptional regulation (indirect).
  Evidence (PMID 23384562; Homo sapiens, muscle): Direct molecular regulation of the myogenic determination gene myf5 by pax3, with modulation by six1/4 factors, is exemplified by the -111 kb-myf5 enhancer.
11. PAX7 (Paired box protein Pax-7) increases the expression of MYF5 by transcriptional regulation.
  Evidence (PMID 18066051): Together, these experiments indicate that Pax7 enforces satellite cell commitment by recruiting a HMT complex to Myf5, resulting in transcriptional activation.
  Evidence (PMID 29681515; Mus musculus): Carm1 specifically methylates Pax7 at multiple arginine residues in the N terminus of Pax7, facilitating the recruitment of the ASH2L:MLL1/2:WDR5:RBBP5 histone H3 lysine 4 (H3K4) methyltransferase complex to the proximal promoter of Myf5 resulting in permissive H3K4 tri-methylation (H3K4me3) of the surrounding chromatin
12. PAX7/MLL1 complex (complex: PAX7, MLL1 complex) increases the expression of MYF5 by transcriptional regulation (indirect).
  Evidence (PMID 22863532; Homo sapiens, satellite cell, muscle, skeletal muscle): Carm1 specifically methylates multiple arginines in the n-terminus of pax7. Methylated pax7 directly binds the c-terminal cleavage forms of the trithorax proteins mll1/2 resulting in the recruitment of the ash2l:mll1/2:wdr5:rbbp5 histone h3k4 methyltransferase complex to regulatory enhancers and the proximal promoter of myf5.
13. PAX7/MLL2 complex (complex: PAX7, MLL2 complex) increases the expression of MYF5 by transcriptional regulation (indirect).
  Evidence (PMID 22863532; Homo sapiens, satellite cell, muscle, skeletal muscle): Carm1 specifically methylates multiple arginines in the n-terminus of pax7. Methylated pax7 directly binds the c-terminal cleavage forms of the trithorax proteins mll1/2 resulting in the recruitment of the ash2l:mll1/2:wdr5:rbbp5 histone h3k4 methyltransferase complex to regulatory enhancers and the proximal promoter of myf5.
14. TEAD1 (Transcriptional enhancer factor TEF-1) increases the expression of MYF5 by transcriptional regulation (indirect).
  Evidence (PMID 20153295; Mus musculus): We found that the expression of myf5 and cyclind1 remained significantly elevated upon induction of differentiation in cells that were overexpressing hyap1 s127a compared to cells transfected with wildtype hyap and empty vector;yap directly induced the transcription of ccnd1 and foxm1, in cooperation with tead transcription factor.
  Evidence (PMID 21527258; Homo sapiens, muscle): We found that the expression of myf5 and cyclind1 remained significantly elevated upon induction of differentiation in cells that were overexpressing hyap1 s127a compared to cells transfected with wildtype hyap and empty vector;yap directly induced the transcription of ccnd1 and foxm1, in cooperation with tead transcription factor.
15. MDFI (MyoD family inhibitor) down-regulates the activity of MYF5 by binding.
  Evidence (PMID 8797820; Mus musculus, NIH-3T3 cell; 2): We demonstrate that I-mf inhibits the transactivation activity of the MyoD family and represses myogenesis. I-mf associates with MyoD family members and retains them in the cytoplasm by masking their nuclear localization signals.